Enzyme: MAPK
Species: Helix pomatia
Database: iPTMnet
Note: the organism is that of the substrates

Substrates (phosphorylation sites) (1):
- SYN: S36 (UniProt); S42 (UniProt); PMID 20159961
